ModelSEED biochemistry: EC 2.4.1 (part 12 of 14)

1594 reactions.

UDP-L-rhamnose:hesperetin-7-O-glucoside 2''-O-alpha-L-rhamnosyltransferase (rxn07812): UDP-L-rhamnose + Hesperetin 7-O-glucoside <=> UDP + H+ + Neohesperidin. EC 2.4.1.236; dG'0 -2.1 +/- 0.5 kcal/mol (eQuilibrator); KEGG R08022; also called 2''-O-beta-L-rhamnosyltransferase; UDP-L-rhamnose:flavanone-7-O-glucoside
1->2 UDP-rhamnosyltransferase (rxn24030): UDP-L-rhamnose + FLAVANONE-7-O-GLUCOSIDES <=> UDP + H+ + Flavonone-rhamnosyl-glucosides. EC 2.4.1.236; dG'0 -2.1 +/- 0.5 kcal/mol (eQuilibrator); MetaCyc RXN-5001; also called UDP-L-rhamnose:flavanone-7-O-glucoside 2''-O-beta-L-rhamnosyltransferase; UDP-rhamnose:flavanone-7-O-glucoside-2''-O-rhamnosyltransferase; flavanone 7-O-glucoside 2''-O-beta-L-rhamnosyltransferase
flavanone 7-O-glucoside 2''-O-beta-L-rhamnosyltransferase (rxn24427): UDP-L-rhamnose + hesperitin-7-O-beta-D-glucoside <=> UDP + H+ + Ciratin. EC 2.4.1.236; dG'0 -3.6 +/- 0.5 kcal/mol (eQuilibrator); MetaCyc RXN-7759
UDP-glucose:flavonol 7-O-beta-D-glucosyltransferase (rxn04625): UDP-glucose + Quercetin <=> UDP + 2 H+ + Quercimeritrin. EC 2.4.1.237; KEGG R06810; MetaCyc 2.4.1.237-RXN, RXN-8264; also called UDP-glucose:flavonol 7-O-glucosyltransferase; flavonol 7-O-beta-glucosyltransferase
UDP-glucose:flavonol 7-O-beta-D-glucosyltransferase (rxn05079): UDP-glucose + Flavonol => UDP + Flavonol 7-O-beta-D-glucoside. EC 2.4.1.237; KEGG R07338; not balanced as written (MI:H:-1/O:1|CI:-1)
UDP-glucose:flavonol 7-O-beta-D-glucosyltransferase (rxn17582): Flavonols + UDP-GLUCOSE <=> UDP + Flavonol-7-O-beta-D-glucosides. EC 2.4.1.237; MetaCyc 2.4.1.237-RXN; also called UDP-glucose:flavonol 7-O-glucosyltransferase; flavonol 7-O-beta-glucosyltransferase; not balanced as written (MI:O:1/R:-1|CI:-1)
RXN-8263.c (rxn24727): Kaempferol + UDP-GLUCOSE <=> UDP + H+ + kaempferol 7-O-glucoside. EC 2.4.1.237; dG'0 -19.3 +/- 0.4 kcal/mol (eQuilibrator); MetaCyc RXN-8263
RXN-8264.c (rxn24728): Quercetin + UDP-GLUCOSE => UDP + 2 H+ + Quercetin 7-O-glucoside. EC 2.4.1.237; MetaCyc RXN-8264
RXN-8263.c.metaexp.CPD-12575 (rxn30949): UDP-glucose + Kaempferol <=> UDP + H+ + kaempferol 7-O-glucoside. EC 2.4.1.237; dG'0 -18.6 +/- 0.5 kcal/mol (eQuilibrator); MetaCyc RXN-8263; also called kaempferol 7-glucosyltransferase
2.4.1.237-RXN.e (rxn37928): Flavonols + UDP-GLUCOSE <=> UDP + Flavonol-7-O-beta-D-glucosides. EC 2.4.1.237; MetaCyc 2.4.1.237-RXN; also called UDP-glucose:flavonol 7-O-beta-D-glucosyltransferase; UDP-glucose:flavonol 7-O-glucosyltransferase; flavonol 7-O-beta-glucosyltransferase; not balanced as written (MI:O:1/R:-1|CI:-1); obsolete duplicate of rxn17582
2.4.1.237-RXN.e.maizeexp.CPD-12575_CPD-520_CPD-8006 (rxn37929): UDP-glucose + Quercetin => UDP + 2 H+ + Quercetin 7-O-glucoside. EC 2.4.1.237; KEGG R06810; MetaCyc RXN-8264
RXN-8263.e (rxn38452): Kaempferol + UDP-GLUCOSE <=> UDP + H+ + kaempferol 7-O-glucoside. EC 2.4.1.237; dG'0 -19.3 +/- 0.4 kcal/mol (eQuilibrator); MetaCyc RXN-8263; obsolete duplicate of rxn24727
RXN-8263.e.maizeexp.CPD-12575 (rxn38453): UDP-glucose + Kaempferol <=> UDP + H+ + kaempferol 7-O-glucoside. EC 2.4.1.237; dG'0 -18.6 +/- 0.5 kcal/mol (eQuilibrator); MetaCyc RXN-8263; also called kaempferol 7-glucosyltransferase; obsolete duplicate of rxn30949
RXN-8264.e (rxn38454): Quercetin + UDP-GLUCOSE => UDP + 2 H+ + Quercetin 7-O-glucoside. EC 2.4.1.237; MetaCyc RXN-8264; obsolete duplicate of rxn24728
UDP-glucose:anthocyanin 3'-O-beta-D-glucosyltransferase (rxn05027): UDP-glucose + Anthocyanin => UDP + Anthocyanin 3'-O-beta-D-glucoside. EC 2.4.1.238; KEGG R07266; not balanced as written (MI:H:-1/O:1|CI:-1)
UDP-glucose:anthocyanin 3'-O-beta-D-glucosyltransferase (rxn07702): UDP-glucose + Delphin => UDP + H+ + Delphinidin 3,5,3'-triglucoside. EC 2.4.1.238; dG'0 -18.3 +/- 0.5 kcal/mol (eQuilibrator); KEGG R07912; MetaCyc RXN-8231; Rhea 35627, 35628, 35629, 35630
UDP-glucose:delphinidin 3'-O-beta-D-glucosyltransferase (rxn07703): UDP-glucose + Delphinidin 3-O-(6-O-malonyl-beta-D-glucoside) => UDP + H+ + Delphinidin 3-O-(6''-O-malonyl)-beta-glucoside-3'-O-beta-glucoside. EC 2.4.1.238, 2.4.1.249; dG'0 -18.0 +/- 0.5 kcal/mol (eQuilibrator); KEGG R07913
UDP-glucose:anthocyanin 3'-O-beta-D-glucosyltransferase (rxn07713): UDP-glucose + Delphinidin 3-glucoside 5-caffoyl-glucoside => UDP + H+ + Albireodelphin. EC 2.4.1.238; dG'0 -18.3 +/- 0.5 kcal/mol (eQuilibrator); KEGG R07923
anthocyanin 3'-O-beta-glucosyltransferase (rxn17583): Anthocyanins + UDP-GLUCOSE => UDP + Anthocyanin-3-O-beta-D-glucosides. EC 2.4.1.238; MetaCyc 2.4.1.238-RXN; also called 3'GT; UDP-glucose:anthocyanin 3'-O-beta-D-glucosyltransferase; UDP-glucose:anthocyanin 3'-O-glucosyltransferase; not balanced as written (MI:H:-1/O:1|CI:-1)
RXN-8231.c (rxn24708): Delphin + UDP-GLUCOSE => UDP + H+ + Delphinidin 3,5,3'-triglucoside. EC 2.4.1.238; dG'0 -19.0 +/- 0.4 kcal/mol (eQuilibrator); MetaCyc RXN-8231
UDP-glucose:flavonol-3-O-glucoside 2''-O-beta-D-glucosyltransferase (rxn04619): UDP-glucose + Kaempferol 3-O-glucoside <=> UDP + H+ + Sophoraflavonoloside. EC 2.4.1.239; dG'0 -1.4 +/- 0.6 kcal/mol (eQuilibrator); KEGG R06804
UDP-glucose:flavonol-3-O-glucoside 2''-O-beta-D-glucosyltransferase (rxn04627): UDP-glucose + Isotrifoliin <=> UDP + H+ + QUOSP. EC 2.4.1.239; dG'0 -3.0 +/- 0.6 kcal/mol (eQuilibrator); KEGG R06812
UDP-glucose:flavonol-3-O-glucoside 2''-O-beta-D-glucosyltransferase (rxn05080): UDP-glucose + Flavonol 3-O-D-glucoside <=> UDP + H+ + Flavonol 3-O-beta-D-glucosyl-(1->2)-beta-D-glucoside. EC 2.4.1.239; dG'0 -1.4 +/- 0.6 kcal/mol (eQuilibrator); KEGG R07339
UDP-glucose:flavonol-3-O-glucoside 2''-O-beta-D-glucosyltransferase (rxn17584): Flavonol-3-O-B-D-Glucosides + UDP-GLUCOSE <=> UDP + H+ + Flavonol-glucosyl-glucosides. EC 2.4.1.239; MetaCyc 2.4.1.239-RXN; also called UDP-glucose:flavonol-3-O-beta-D-glucoside 2''-O-beta-D-glucosyltransferase; flavonol-3-O-glucoside glucosyltransferase
RXN-8289.c (rxn24755): UDP + H+ + kaempferol 3-O-beta-D-glucosyl-(1->2)-glucoside => Kaempferol 3-O-glucoside + UDP-GLUCOSE. EC 2.4.1.239; dG'0 2.1 +/- 0.5 kcal/mol (eQuilibrator); MetaCyc RXN-8289
RXN-8289.c.metaexp.CPD-12575 (rxn37351): UDP + H+ + kaempferol 3-O-beta-D-glucosyl-(1->2)-glucoside => UDP-glucose + Kaempferol 3-O-glucoside. EC 2.4.1.239; dG'0 1.4 +/- 0.6 kcal/mol (eQuilibrator); MetaCyc RXN-8289
unnamed reaction (rxn42188): UDP-glucose + Flavonol-3-O-B-D-Glucosides <=> UDP + H+ + Flavonol-glucosyl-glucosides. EC 2.4.1.239; MetaCyc 2.4.1.239-RXN; Rhea 18893, 18894, 18895, 18896
UDP-glucose:flavonol-3-O-beta-D-glucosyl-(1->2)-beta-D-glucoside 2'''-O-beta-D-glucosyltransferase (rxn04620): UDP-glucose + Sophoraflavonoloside <=> UDP + H+ + Kaempferol 3-sophorotrioside. EC 2.4.1.240; dG'0 -1.4 +/- 0.6 kcal/mol (eQuilibrator); KEGG R06805; also called 2'''-O-beta-D-glucosyltransferase; UDP-glucose:flavonol-3-O-beta-D-glucosyl-(1->2)-beta-D-glucoside
UDP-glucose:flavonol-3-O-beta-D-glucosyl-(1->2)-beta-D-glucoside 2'''-O-beta-D-glucosyltransferase (rxn04628): UDP-glucose + QUOSP <=> UDP + H+ + Quercetin 3-sophorotrioside. EC 2.4.1.240; dG'0 -1.4 +/- 0.6 kcal/mol (eQuilibrator); KEGG R06813; MetaCyc RXN-14001; also called 2'''-O-beta-D-glucosyltransferase; UDP-glucose:flavonol-3-O-beta-D-glucosyl-(1->2)-beta-D-glucoside; quercetin 3-glycoside 2"-glucosyltransferase
UDP-glucose:flavonol-3-O-beta-D-glucosyl-(1->2)-beta-D-glucoside 2'''-O-beta-D-glucosyltransferase (rxn05081): UDP-glucose + Flavonol 3-O-beta-D-glucosyl-(1->2)-beta-D-glucoside <=> UDP + H+ + Flavonol 3-O-beta-D-glucosyl-(1->2)-beta-D-glucosyl-(1->2)-beta-D-glucoside. EC 2.4.1.240; dG'0 -1.4 +/- 0.6 kcal/mol (eQuilibrator); KEGG R07340; also called 2'''-O-beta-D-glucosyltransferase; UDP-glucose:flavonol-3-O-beta-D-glucosyl-(1->2)-beta-D-glucoside
UDP-glucose:flavonol-3-O-beta-D-glucosyl-(1->2)-beta-D-glucoside 2'''-O-beta-D-glucosyltransferase (rxn17586): Flavonol-glucosyl-glucosides + UDP-GLUCOSE <=> UDP + H+ + Flavonol-glucosyl-glucosyl-glucosides. EC 2.4.1.240; MetaCyc 2.4.1.240-RXN; also called flavonol-3-O-glycoside glucosyltransferase
RXN-8290.c (rxn24757): kaempferol 3-O-beta-D-glucosyl-(1->2)-glucoside + UDP-GLUCOSE => UDP + H+ + kaempferol 3-O-beta-D-glucosyl-(1->2)-glucosyl-(1->2)-beta-D-glucoside. EC 2.4.1.240; dG'0 -2.1 +/- 0.5 kcal/mol (eQuilibrator); MetaCyc RXN-8290
RXN-8290.c.metaexp.CPD-12575 (rxn37352): UDP-glucose + kaempferol 3-O-beta-D-glucosyl-(1->2)-glucoside => UDP + H+ + kaempferol 3-O-beta-D-glucosyl-(1->2)-glucosyl-(1->2)-beta-D-glucoside. EC 2.4.1.240; dG'0 -1.4 +/- 0.6 kcal/mol (eQuilibrator); MetaCyc RXN-8290
R04469 (rxn06700): UDP-galactose + MGDG <=> UDP + H+ + DGDG. EC 2.4.1.241; KEGG R04469
UDP-galactose-dependent digalactosyldiacylglycerol synthase (rxn22687): UDP-galactose + D-Galactosyl-12-diacyl-glycerols <=> UDP + H+ + Galactosyl-galactosyl-diacyl-glycerols. EC 2.4.1.241; MetaCyc RXN-1225; also called DGD1; DGD2; DGDG synthase (ambiguous); UDP-galactose-dependent DGDG synthase
UDP-galactose-dependent digalactosyldiacylglycerol synthase (rxn22688): UDP-galactose + 1-(9Z-octadecenoyl)-2-hexadecanoyl-3-O-beta-D-galactosyl-sn-glycerol <=> UDP + H+ + 1-18:1-2-16:0-digalactosyldiacylglycerol. EC 2.4.1.241; dG'0 -2.4 +/- 0.6 kcal/mol (eQuilibrator); MetaCyc RXN-1225; also called DGD1; DGD2; DGDG synthase (ambiguous); UDP-galactose-dependent DGDG synthase
UDP-galactose-dependent digalactosyldiacylglycerol synthase (rxn22689): UDP-galactose + 1-(9Z,12Z-octadecadienoyl)-2-(7Z,10Z-hexadecadienoyl)-3-O-beta-D-galactosyl-sn-glycerol <=> UDP + H+ + 1-(9Z,12Z-octadecadienoyl)-2-(7Z,10Z-hexadecadienoyl)-3-O-[alpha-D-galactosyl-(1->6)-O-beta-D-galactosyl]-sn-glycerol. EC 2.4.1.241; dG'0 -2.4 +/- 0.6 kcal/mol (eQuilibrator); MetaCyc RXN-1225; also called DGD1; DGD2; DGDG synthase (ambiguous); UDP-galactose-dependent DGDG synthase
UDP-galactose-dependent digalactosyldiacylglycerol synthase (rxn22690): UDP-galactose + 1-(9Z,12Z,15Z-octadecatrienoyl)-2-(7Z,10Z,13Z-hexadecatrienoyl)-3-O-beta-D-galactosyl-sn-glycerol <=> UDP + H+ + 1-(9Z,12Z,15Z-octadecatrienoyl)-2-(7Z,10Z,13Z-hexadecatrienoyl)-3-O-[alpha-D-galactosyl-(1->6)-O-beta-D-galactosyl]-sn-glycerol. EC 2.4.1.241; dG'0 -2.4 +/- 0.6 kcal/mol (eQuilibrator); MetaCyc RXN-1225; also called DGD1; DGD2; DGDG synthase (ambiguous); UDP-galactose-dependent DGDG synthase
UDP-galactose-dependent digalactosyldiacylglycerol synthase (rxn22691): UDP-galactose + 1-(9Z,12Z-octadecadienoyl)-2-hexadecanoyl-3-O-beta-D-galactosyl-sn-glycerol <=> UDP + H+ + 1-18:2-2-16:0-digalactosyldiacylglycerol. EC 2.4.1.241; dG'0 -2.4 +/- 0.6 kcal/mol (eQuilibrator); MetaCyc RXN-1225; also called DGD1; DGD2; DGDG synthase (ambiguous); UDP-galactose-dependent DGDG synthase
UDP-galactose-dependent digalactosyldiacylglycerol synthase (rxn22692): UDP-galactose + 1-(9Z,12Z,15Z-octadecatrienoyl)-2-hexadecanoyl-3-O-beta-D-galactosyl-sn-glycerol <=> UDP + H+ + 1-18:3-2-16:0-digalactosyldiacylglycerol. EC 2.4.1.241; dG'0 -2.4 +/- 0.6 kcal/mol (eQuilibrator); MetaCyc RXN-1225; also called DGD1; DGD2; DGDG synthase (ambiguous); UDP-galactose-dependent DGDG synthase
UDP-galactose-dependent digalactosyldiacylglycerol synthase (rxn22693): UDP-galactose + 1-(9Z,12Z,15Z-octadecatrienoyl)-2-(7Z-hexadecenoyl)-3-O-beta-D-galactosyl-sn-glycerol <=> UDP + H+ + 1-(9Z,12Z,15Z-octadecatrienoyl)-2-(7Z-hexadecenoyl)-3-O-[alpha-D-galactosyl-(1->6)-O-beta-D-galactosyl]-sn-glycerol. EC 2.4.1.241; dG'0 -2.4 +/- 0.6 kcal/mol (eQuilibrator); MetaCyc RXN-1225; also called DGD1; DGD2; DGDG synthase (ambiguous); UDP-galactose-dependent DGDG synthase
UDP-galactose-dependent digalactosyldiacylglycerol synthase (rxn22694): UDP-galactose + 1-(9Z,12Z,15Z-octadecatrienoyl)-2-(7Z,10Z-hexadecadienoyl)-3-O-beta-D-galactosyl-sn-glycerol <=> UDP + H+ + 1-(9Z,12Z,15Z-octadecatrienoyl)-2-(7Z,10Z-hexadecadienoyl)-3-O-[alpha-D-galactosyl-(1->6)-O-beta-D-galactosyl]-sn-glycerol. EC 2.4.1.241; dG'0 -2.4 +/- 0.6 kcal/mol (eQuilibrator); MetaCyc RXN-1225; also called DGD1; DGD2; DGDG synthase (ambiguous); UDP-galactose-dependent DGDG synthase
UDP-galactose-dependent digalactosyldiacylglycerol synthase (rxn22695): UDP-galactose + 1-(9Z,12Z-octadecadienoyl)-2-(7Z,10Z,13Z-hexadecatrienoyl)-3-O-beta-D-galactosyl-sn-glycerol <=> UDP + H+ + 1-(9Z,12Z-octadecadienoyl)-2-(7Z,10Z,13Z-hexadecatrienoyl)-3-O-[alpha-D-galactosyl-(1->6)-O-beta-D-galactosyl]-sn-glycerol. EC 2.4.1.241; dG'0 -2.4 +/- 0.6 kcal/mol (eQuilibrator); MetaCyc RXN-1225; also called DGD1; DGD2; DGDG synthase (ambiguous); UDP-galactose-dependent DGDG synthase
UDP-galactose-dependent digalactosyldiacylglycerol synthase (rxn22696): UDP-galactose + 1-18:0-2-18:1-monogalactosyldiacylglycerol <=> UDP + H+ + 1-18:0-2-18:1-digalactosyldiacylglycerol. EC 2.4.1.241; dG'0 -2.4 +/- 0.6 kcal/mol (eQuilibrator); MetaCyc RXN-1225; also called DGD1; DGD2; DGDG synthase (ambiguous); UDP-galactose-dependent DGDG synthase
UDP-galactose-dependent digalactosyldiacylglycerol synthase (rxn22697): UDP-galactose + 1-18:0-2-18:2-monogalactosyldiacylglycerol <=> UDP + H+ + 1-18:0-2-18:2-digalactosyldiacylglycerol. EC 2.4.1.241; dG'0 -2.4 +/- 0.6 kcal/mol (eQuilibrator); MetaCyc RXN-1225; also called DGD1; DGD2; DGDG synthase (ambiguous); UDP-galactose-dependent DGDG synthase
UDP-galactose-dependent digalactosyldiacylglycerol synthase (rxn22698): UDP-galactose + 1,2-(9Z-octadecenoyl)-3-O-beta-D-galactosyl-sn-glycerol <=> UDP + H+ + 1,2(9Z-octadecenoyl)-3-O-[alpha-D-galactosyl-(1->6)-O-beta-D-galactosyl]-sn-glycerol. EC 2.4.1.241; dG'0 -2.4 +/- 0.6 kcal/mol (eQuilibrator); MetaCyc RXN-1225; also called DGD1; DGD2; DGDG synthase (ambiguous); UDP-galactose-dependent DGDG synthase
UDP-galactose-dependent digalactosyldiacylglycerol synthase (rxn22699): UDP-galactose + 1-18:0-2-18:3-monogalactosyldiacylglycerol <=> UDP + H+ + 1-18:0-2-18:3-digalactosyldiacylglycerol. EC 2.4.1.241; dG'0 -2.4 +/- 0.6 kcal/mol (eQuilibrator); MetaCyc RXN-1225; also called DGD1; DGD2; DGDG synthase (ambiguous); UDP-galactose-dependent DGDG synthase
UDP-galactose-dependent digalactosyldiacylglycerol synthase (rxn22700): UDP-galactose + 1-(9Z-octadecenoyl)-2-(9Z,12Z-octadecadienoyl)-3-O-beta-D-galactosyl-sn-glycerol <=> UDP + H+ + 1-(9Z-octadecenoyl)-2-(9Z,12Z-octadecadienoyl)-3-O-[alpha-D-galactosyl-(1->6)-O-beta-D-galactosyl]-sn-glycerol. EC 2.4.1.241; dG'0 -2.4 +/- 0.6 kcal/mol (eQuilibrator); MetaCyc RXN-1225; also called DGD1; DGD2; DGDG synthase (ambiguous); UDP-galactose-dependent DGDG synthase
UDP-galactose-dependent digalactosyldiacylglycerol synthase (rxn22701): UDP-galactose + 1-(9Z-octadecenoyl)-2-(9Z,12Z,15Z-octadecatrienoyl)-3-O-beta-D-galactosyl-sn-glycerol <=> UDP + H+ + 1-(9Z-octadecenoyl)-2-(9Z,12Z,15Z-octadecatrienoyl)-3-O-[alpha-D-galactosyl-(1->6)-O-beta-D-galactosyl]-sn-glycerol. EC 2.4.1.241; dG'0 -2.4 +/- 0.6 kcal/mol (eQuilibrator); MetaCyc RXN-1225; also called DGD1; DGD2; DGDG synthase (ambiguous); UDP-galactose-dependent DGDG synthase
UDP-galactose-dependent digalactosyldiacylglycerol synthase (rxn22702): UDP-galactose + 1-20:0-2-18:3-monogalactosyldiacylglycerol <=> UDP + H+ + 1-20:0-2-18:3-digalactosyldiacylglycerol. EC 2.4.1.241; dG'0 -2.4 +/- 0.6 kcal/mol (eQuilibrator); MetaCyc RXN-1225; also called DGD1; DGD2; DGDG synthase (ambiguous); UDP-galactose-dependent DGDG synthase
UDP-galactose-dependent digalactosyldiacylglycerol synthase (rxn22703): UDP-galactose + 1-(11Z-eicosenoyl)-2-(9Z,12Z-octadecadienoyl)-3-O-beta-D-galactosyl-sn-glycerol <=> UDP + H+ + 1-(11Z-eicosenoyl)-2-(9Z,12Z-octadecadienoyl)-3-O-[alpha-D-galactosyl-(1->6)-O-beta-D-galactosyl]-sn-glycerol. EC 2.4.1.241; dG'0 -2.4 +/- 0.6 kcal/mol (eQuilibrator); MetaCyc RXN-1225; also called DGD1; DGD2; DGDG synthase (ambiguous); UDP-galactose-dependent DGDG synthase
UDP-galactose-dependent digalactosyldiacylglycerol synthase (rxn22704): UDP-galactose + 1-(11Z-eicosenoyl)-2-(9Z,12Z,15Z-octadecatrienoyl)-3-O-beta-D-galactosyl-sn-glycerol <=> UDP + H+ + 1-(11Z-eicosenoyl)-2-(9Z,12Z,15Z-octadecatrienoyl)-3-O-[alpha-D-galactosyl-(1->6)-O-beta-D-galactosyl]-sn-glycerol. EC 2.4.1.241; dG'0 -2.4 +/- 0.6 kcal/mol (eQuilibrator); MetaCyc RXN-1225; also called DGD1; DGD2; DGDG synthase (ambiguous); UDP-galactose-dependent DGDG synthase
UDP-galactose-dependent digalactosyldiacylglycerol synthase (rxn22705): UDP-galactose + 1-(11Z,14Z-eicosadienoyl)-2-(9Z,12Z-octadecadienoyl)-3-O-beta-D-galactosyl-sn-glycerol <=> UDP + H+ + 1-(11Z,14Z-eicosadienoyl)-2-(9Z,12Z-octadecadienoyl)-3-O-[alpha-D-galactosyl-(1->6)-O-beta-D-galactosyl]-sn-glycerol. EC 2.4.1.241; dG'0 -2.4 +/- 0.6 kcal/mol (eQuilibrator); MetaCyc RXN-1225; also called DGD1; DGD2; DGDG synthase (ambiguous); UDP-galactose-dependent DGDG synthase
UDP-galactose-dependent digalactosyldiacylglycerol synthase (rxn22706): UDP-galactose + 1-(11Z,14Z-eicosadienoyl)-2-(9Z,12Z,15Z-octadecatrienoyl)-3-O-beta-D-galactosyl-sn-glycerol <=> UDP + H+ + 1-(11Z,14Z-eicosadienoyl)-2-(9Z,12Z,15Z-octadecatrienoyl)-3-O-[alpha-D-galactosyl-(1->6)-O-beta-D-galactosyl]-sn-glycerol. EC 2.4.1.241; dG'0 -2.4 +/- 0.6 kcal/mol (eQuilibrator); MetaCyc RXN-1225; also called DGD1; DGD2; DGDG synthase (ambiguous); UDP-galactose-dependent DGDG synthase
UDP-galactose-dependent digalactosyldiacylglycerol synthase (rxn22707): UDP-galactose + 1-(11Z,14Z,17Z-eicosatrienoyl)-2-(9Z,12Z,15Z-octadecatrienoyl)-3-O-beta-D-galactosyl-sn-glycerol <=> UDP + H+ + 1-(11Z,14Z,17Z-eicosatrienoyl)-2-(9Z,12Z,15Z-octadecatrienoyl)-3-O-[alpha-D-galactosyl-(1->6)-O-beta-D-galactosyl]-sn-glycerol. EC 2.4.1.241; dG'0 -2.4 +/- 0.6 kcal/mol (eQuilibrator); MetaCyc RXN-1225; also called DGD1; DGD2; DGDG synthase (ambiguous); UDP-galactose-dependent DGDG synthase
UDP-galactose-dependent digalactosyldiacylglycerol synthase (rxn22708): UDP-galactose + D-Galactosyl-12-diacyl-glycerols <=> UDP + H+ + Galactosyl-galactosyl-diacyl-glycerols. EC 2.4.1.241; MetaCyc RXN-1225; also called DGD1; DGD2; DGDG synthase (ambiguous); UDP-galactose-dependent DGDG synthase; obsolete duplicate of rxn22687
RXNQT-4252 (rxn32124): UDP-galactose + 1-(9Z,12Z,15Z-octadecatrienoyl)-2-hexadecanoyl-3-O-beta-D-galactosyl-sn-glycerol <=> UDP + H+ + 1-18:3-2-16:0-digalactosyldiacylglycerol. EC 2.4.1.241; dG'0 -2.4 +/- 0.6 kcal/mol (eQuilibrator); MetaCyc RXN-1225; also called DGD1; DGD2; DGDG synthase (ambiguous); UDP-galactose-dependent DGDG synthase; obsolete duplicate of rxn22692, rxn32126
UDP-galactose-dependent digalactosyldiacylglycerol synthase (rxn32126): UDP-galactose + 1-(9Z,12Z,15Z-octadecatrienoyl)-2-hexadecanoyl-3-O-beta-D-galactosyl-sn-glycerol <=> UDP + H+ + 1-18:3-2-16:0-digalactosyldiacylglycerol. EC 2.4.1.241; dG'0 -2.4 +/- 0.6 kcal/mol (eQuilibrator); MetaCyc RXN-1225; also called DGD1; DGD2; DGDG synthase (ambiguous); UDP-galactose-dependent DGDG synthase; obsolete duplicate of rxn22692, rxn32124
RXNQT-4223 (rxn32815): UDP-galactose + 1-(9Z-octadecenoyl)-2-hexadecanoyl-3-O-beta-D-galactosyl-sn-glycerol <=> UDP + H+ + 1-18:1-2-16:0-digalactosyldiacylglycerol. EC 2.4.1.241; dG'0 -2.4 +/- 0.6 kcal/mol (eQuilibrator); MetaCyc RXN-1225; also called DGD1; DGD2; DGDG synthase (ambiguous); UDP-galactose-dependent DGDG synthase; obsolete duplicate of rxn22688, rxn32818
UDP-galactose-dependent digalactosyldiacylglycerol synthase (rxn32818): UDP-galactose + 1-(9Z-octadecenoyl)-2-hexadecanoyl-3-O-beta-D-galactosyl-sn-glycerol <=> UDP + H+ + 1-18:1-2-16:0-digalactosyldiacylglycerol. EC 2.4.1.241; dG'0 -2.4 +/- 0.6 kcal/mol (eQuilibrator); MetaCyc RXN-1225; also called DGD1; DGD2; DGDG synthase (ambiguous); UDP-galactose-dependent DGDG synthase; obsolete duplicate of rxn22688, rxn32815
UDP-galactose-dependent digalactosyldiacylglycerol synthase (rxn33620): UDP-galactose + 1-(9Z,12Z-octadecadienoyl)-2-hexadecanoyl-3-O-beta-D-galactosyl-sn-glycerol <=> UDP + H+ + 1-18:2-2-16:0-digalactosyldiacylglycerol. EC 2.4.1.241; dG'0 -2.4 +/- 0.6 kcal/mol (eQuilibrator); MetaCyc RXN-1225; also called DGD1; DGD2; DGDG synthase (ambiguous); UDP-galactose-dependent DGDG synthase; obsolete duplicate of rxn22691, rxn33621
RXNQT-4224 (rxn33621): UDP-galactose + 1-(9Z,12Z-octadecadienoyl)-2-hexadecanoyl-3-O-beta-D-galactosyl-sn-glycerol <=> UDP + H+ + 1-18:2-2-16:0-digalactosyldiacylglycerol. EC 2.4.1.241; dG'0 -2.4 +/- 0.6 kcal/mol (eQuilibrator); MetaCyc RXN-1225; also called DGD1; DGD2; DGDG synthase (ambiguous); UDP-galactose-dependent DGDG synthase; obsolete duplicate of rxn22691, rxn33620
UDP-galactose-dependent digalactosyldiacylglycerol synthase (rxn37133): UDP-galactose + 1-(9Z,12Z-octadecadienoyl)-2-(7Z,10Z-hexadecadienoyl)-3-O-beta-D-galactosyl-sn-glycerol <=> UDP + H+ + 1-(9Z,12Z-octadecadienoyl)-2-(7Z,10Z-hexadecadienoyl)-3-O-[alpha-D-galactosyl-(1->6)-O-beta-D-galactosyl]-sn-glycerol. EC 2.4.1.241; dG'0 -2.4 +/- 0.6 kcal/mol (eQuilibrator); MetaCyc RXN-1225; also called DGD1; DGD2; DGDG synthase (ambiguous); UDP-galactose-dependent DGDG synthase; obsolete duplicate of rxn22689
UDP-galactose-dependent digalactosyldiacylglycerol synthase (rxn37134): UDP-galactose + 1-(9Z,12Z,15Z-octadecatrienoyl)-2-(7Z,10Z,13Z-hexadecatrienoyl)-3-O-beta-D-galactosyl-sn-glycerol <=> UDP + H+ + 1-(9Z,12Z,15Z-octadecatrienoyl)-2-(7Z,10Z,13Z-hexadecatrienoyl)-3-O-[alpha-D-galactosyl-(1->6)-O-beta-D-galactosyl]-sn-glycerol. EC 2.4.1.241; dG'0 -2.4 +/- 0.6 kcal/mol (eQuilibrator); MetaCyc RXN-1225; also called DGD1; DGD2; DGDG synthase (ambiguous); UDP-galactose-dependent DGDG synthase; obsolete duplicate of rxn22690
UDP-galactose-dependent digalactosyldiacylglycerol synthase (rxn37135): UDP-galactose + 1-(9Z,12Z,15Z-octadecatrienoyl)-2-(7Z-hexadecenoyl)-3-O-beta-D-galactosyl-sn-glycerol <=> UDP + H+ + 1-(9Z,12Z,15Z-octadecatrienoyl)-2-(7Z-hexadecenoyl)-3-O-[alpha-D-galactosyl-(1->6)-O-beta-D-galactosyl]-sn-glycerol. EC 2.4.1.241; dG'0 -2.4 +/- 0.6 kcal/mol (eQuilibrator); MetaCyc RXN-1225; also called DGD1; DGD2; DGDG synthase (ambiguous); UDP-galactose-dependent DGDG synthase; obsolete duplicate of rxn22693
UDP-galactose-dependent digalactosyldiacylglycerol synthase (rxn37136): UDP-galactose + 1-(9Z,12Z,15Z-octadecatrienoyl)-2-(7Z,10Z-hexadecadienoyl)-3-O-beta-D-galactosyl-sn-glycerol <=> UDP + H+ + 1-(9Z,12Z,15Z-octadecatrienoyl)-2-(7Z,10Z-hexadecadienoyl)-3-O-[alpha-D-galactosyl-(1->6)-O-beta-D-galactosyl]-sn-glycerol. EC 2.4.1.241; dG'0 -2.4 +/- 0.6 kcal/mol (eQuilibrator); MetaCyc RXN-1225; also called DGD1; DGD2; DGDG synthase (ambiguous); UDP-galactose-dependent DGDG synthase; obsolete duplicate of rxn22694
UDP-galactose-dependent digalactosyldiacylglycerol synthase (rxn37137): UDP-galactose + 1-(9Z,12Z-octadecadienoyl)-2-(7Z,10Z,13Z-hexadecatrienoyl)-3-O-beta-D-galactosyl-sn-glycerol <=> UDP + H+ + 1-(9Z,12Z-octadecadienoyl)-2-(7Z,10Z,13Z-hexadecatrienoyl)-3-O-[alpha-D-galactosyl-(1->6)-O-beta-D-galactosyl]-sn-glycerol. EC 2.4.1.241; dG'0 -2.4 +/- 0.6 kcal/mol (eQuilibrator); MetaCyc RXN-1225; also called DGD1; DGD2; DGDG synthase (ambiguous); UDP-galactose-dependent DGDG synthase; obsolete duplicate of rxn22695
UDP-galactose-dependent digalactosyldiacylglycerol synthase (rxn37138): UDP-galactose + 1-18:0-2-18:1-monogalactosyldiacylglycerol <=> UDP + H+ + 1-18:0-2-18:1-digalactosyldiacylglycerol. EC 2.4.1.241; dG'0 -2.4 +/- 0.6 kcal/mol (eQuilibrator); MetaCyc RXN-1225; also called DGD1; DGD2; DGDG synthase (ambiguous); UDP-galactose-dependent DGDG synthase; obsolete duplicate of rxn22696
UDP-galactose-dependent digalactosyldiacylglycerol synthase (rxn37139): UDP-galactose + 1-18:0-2-18:2-monogalactosyldiacylglycerol <=> UDP + H+ + 1-18:0-2-18:2-digalactosyldiacylglycerol. EC 2.4.1.241; dG'0 -2.4 +/- 0.6 kcal/mol (eQuilibrator); MetaCyc RXN-1225; also called DGD1; DGD2; DGDG synthase (ambiguous); UDP-galactose-dependent DGDG synthase; obsolete duplicate of rxn22697
UDP-galactose-dependent digalactosyldiacylglycerol synthase (rxn37140): UDP-galactose + 1,2-(9Z-octadecenoyl)-3-O-beta-D-galactosyl-sn-glycerol <=> UDP + H+ + 1,2(9Z-octadecenoyl)-3-O-[alpha-D-galactosyl-(1->6)-O-beta-D-galactosyl]-sn-glycerol. EC 2.4.1.241; dG'0 -2.4 +/- 0.6 kcal/mol (eQuilibrator); MetaCyc RXN-1225; also called DGD1; DGD2; DGDG synthase (ambiguous); UDP-galactose-dependent DGDG synthase; obsolete duplicate of rxn22698
UDP-galactose-dependent digalactosyldiacylglycerol synthase (rxn37141): UDP-galactose + 1-18:0-2-18:3-monogalactosyldiacylglycerol <=> UDP + H+ + 1-18:0-2-18:3-digalactosyldiacylglycerol. EC 2.4.1.241; dG'0 -2.4 +/- 0.6 kcal/mol (eQuilibrator); MetaCyc RXN-1225; also called DGD1; DGD2; DGDG synthase (ambiguous); UDP-galactose-dependent DGDG synthase; obsolete duplicate of rxn22699
UDP-galactose-dependent digalactosyldiacylglycerol synthase (rxn37142): UDP-galactose + 1-(9Z-octadecenoyl)-2-(9Z,12Z-octadecadienoyl)-3-O-beta-D-galactosyl-sn-glycerol <=> UDP + H+ + 1-(9Z-octadecenoyl)-2-(9Z,12Z-octadecadienoyl)-3-O-[alpha-D-galactosyl-(1->6)-O-beta-D-galactosyl]-sn-glycerol. EC 2.4.1.241; dG'0 -2.4 +/- 0.6 kcal/mol (eQuilibrator); MetaCyc RXN-1225; also called DGD1; DGD2; DGDG synthase (ambiguous); UDP-galactose-dependent DGDG synthase; obsolete duplicate of rxn22700
UDP-galactose-dependent digalactosyldiacylglycerol synthase (rxn37143): UDP-galactose + 1-(9Z-octadecenoyl)-2-(9Z,12Z,15Z-octadecatrienoyl)-3-O-beta-D-galactosyl-sn-glycerol <=> UDP + H+ + 1-(9Z-octadecenoyl)-2-(9Z,12Z,15Z-octadecatrienoyl)-3-O-[alpha-D-galactosyl-(1->6)-O-beta-D-galactosyl]-sn-glycerol. EC 2.4.1.241; dG'0 -2.4 +/- 0.6 kcal/mol (eQuilibrator); MetaCyc RXN-1225; also called DGD1; DGD2; DGDG synthase (ambiguous); UDP-galactose-dependent DGDG synthase; obsolete duplicate of rxn22701
UDP-galactose-dependent digalactosyldiacylglycerol synthase (rxn37144): UDP-galactose + 1-20:0-2-18:3-monogalactosyldiacylglycerol <=> UDP + H+ + 1-20:0-2-18:3-digalactosyldiacylglycerol. EC 2.4.1.241; dG'0 -2.4 +/- 0.6 kcal/mol (eQuilibrator); MetaCyc RXN-1225; also called DGD1; DGD2; DGDG synthase (ambiguous); UDP-galactose-dependent DGDG synthase; obsolete duplicate of rxn22702
UDP-galactose-dependent digalactosyldiacylglycerol synthase (rxn37145): UDP-galactose + 1-(11Z-eicosenoyl)-2-(9Z,12Z-octadecadienoyl)-3-O-beta-D-galactosyl-sn-glycerol <=> UDP + H+ + 1-(11Z-eicosenoyl)-2-(9Z,12Z-octadecadienoyl)-3-O-[alpha-D-galactosyl-(1->6)-O-beta-D-galactosyl]-sn-glycerol. EC 2.4.1.241; dG'0 -2.4 +/- 0.6 kcal/mol (eQuilibrator); MetaCyc RXN-1225; also called DGD1; DGD2; DGDG synthase (ambiguous); UDP-galactose-dependent DGDG synthase; obsolete duplicate of rxn22703
UDP-galactose-dependent digalactosyldiacylglycerol synthase (rxn37146): UDP-galactose + 1-(11Z-eicosenoyl)-2-(9Z,12Z,15Z-octadecatrienoyl)-3-O-beta-D-galactosyl-sn-glycerol <=> UDP + H+ + 1-(11Z-eicosenoyl)-2-(9Z,12Z,15Z-octadecatrienoyl)-3-O-[alpha-D-galactosyl-(1->6)-O-beta-D-galactosyl]-sn-glycerol. EC 2.4.1.241; dG'0 -2.4 +/- 0.6 kcal/mol (eQuilibrator); MetaCyc RXN-1225; also called DGD1; DGD2; DGDG synthase (ambiguous); UDP-galactose-dependent DGDG synthase; obsolete duplicate of rxn22704
UDP-galactose-dependent digalactosyldiacylglycerol synthase (rxn37147): UDP-galactose + 1-(11Z,14Z-eicosadienoyl)-2-(9Z,12Z-octadecadienoyl)-3-O-beta-D-galactosyl-sn-glycerol <=> UDP + H+ + 1-(11Z,14Z-eicosadienoyl)-2-(9Z,12Z-octadecadienoyl)-3-O-[alpha-D-galactosyl-(1->6)-O-beta-D-galactosyl]-sn-glycerol. EC 2.4.1.241; dG'0 -2.4 +/- 0.6 kcal/mol (eQuilibrator); MetaCyc RXN-1225; also called DGD1; DGD2; DGDG synthase (ambiguous); UDP-galactose-dependent DGDG synthase; obsolete duplicate of rxn22705
UDP-galactose-dependent digalactosyldiacylglycerol synthase (rxn37148): UDP-galactose + 1-(11Z,14Z-eicosadienoyl)-2-(9Z,12Z,15Z-octadecatrienoyl)-3-O-beta-D-galactosyl-sn-glycerol <=> UDP + H+ + 1-(11Z,14Z-eicosadienoyl)-2-(9Z,12Z,15Z-octadecatrienoyl)-3-O-[alpha-D-galactosyl-(1->6)-O-beta-D-galactosyl]-sn-glycerol. EC 2.4.1.241; dG'0 -2.4 +/- 0.6 kcal/mol (eQuilibrator); MetaCyc RXN-1225; also called DGD1; DGD2; DGDG synthase (ambiguous); UDP-galactose-dependent DGDG synthase; obsolete duplicate of rxn22706
UDP-galactose-dependent digalactosyldiacylglycerol synthase (rxn37149): UDP-galactose + 1-(11Z,14Z,17Z-eicosatrienoyl)-2-(9Z,12Z,15Z-octadecatrienoyl)-3-O-beta-D-galactosyl-sn-glycerol <=> UDP + H+ + 1-(11Z,14Z,17Z-eicosatrienoyl)-2-(9Z,12Z,15Z-octadecatrienoyl)-3-O-[alpha-D-galactosyl-(1->6)-O-beta-D-galactosyl]-sn-glycerol. EC 2.4.1.241; dG'0 -2.4 +/- 0.6 kcal/mol (eQuilibrator); MetaCyc RXN-1225; also called DGD1; DGD2; DGDG synthase (ambiguous); UDP-galactose-dependent DGDG synthase; obsolete duplicate of rxn22707
RXN-1225.c.araexp.CPD-2187_CPD-8160 (rxn37715): 1-(9Z-octadecenoyl)-2-hexadecanoyl-3-O-beta-D-galactosyl-sn-glycerol + UDP-D-galactopyranose <=> UDP + H+ + 1-18:1-2-16:0-digalactosyldiacylglycerol. EC 2.4.1.241; dG'0 -3.0 +/- 0.5 kcal/mol (eQuilibrator)
RXN-1225.c.araexp.CPD-8073_CPD-8161 (rxn37716): 1-(9Z,12Z-octadecadienoyl)-2-hexadecanoyl-3-O-beta-D-galactosyl-sn-glycerol + UDP-D-galactopyranose <=> UDP + H+ + 1-18:2-2-16:0-digalactosyldiacylglycerol. EC 2.4.1.241; dG'0 -3.0 +/- 0.5 kcal/mol (eQuilibrator)
RXN-1225.c.araexp.CPD-8074_CPD-8162 (rxn37717): 1-(9Z,12Z,15Z-octadecatrienoyl)-2-hexadecanoyl-3-O-beta-D-galactosyl-sn-glycerol + UDP-D-galactopyranose <=> UDP + H+ + 1-18:3-2-16:0-digalactosyldiacylglycerol. EC 2.4.1.241; dG'0 -3.0 +/- 0.5 kcal/mol (eQuilibrator)
Digalactosyldiacylglycerol synthase (rxn38912): UDP-galactose + 1-(9Z-octadecenoyl)-2-hexadecanoyl-3-O-beta-D-galactosyl-sn-glycerol <=> UDP + 3 H+ + 1-18:2-2-16:0-digalactosyldiacylglycerol. EC 2.4.1.241; not balanced as written (CI:2)
Digalactosyldiacylglycerol synthase (rxn38913): UDP-galactose + 1-(9Z-octadecenoyl)-2-hexadecanoyl-3-O-beta-D-galactosyl-sn-glycerol <=> UDP + 5 H+ + 1-18:3-2-16:0-digalactosyldiacylglycerol. EC 2.4.1.241; not balanced as written (CI:4)
Digalactosyldiacylglycerol synthase (rxn38914): UDP-galactose + 1-(9Z-octadecenoyl)-2-hexadecanoyl-3-O-beta-D-galactosyl-sn-glycerol <=> UDP + 3 H+ + 1-16:0-2-18:2-digalactosyldiacylglycerol. EC 2.4.1.241; not balanced as written (CI:2)
Digalactosyldiacylglycerol synthase (rxn38915): UDP-galactose + 1-(9Z-octadecenoyl)-2-hexadecanoyl-3-O-beta-D-galactosyl-sn-glycerol <=> UDP + 5 H+ + 1-16:0-2-18:3-digalactosyldiacylglycerol. EC 2.4.1.241; not balanced as written (CI:4)
Digalactosyldiacylglycerol synthase (rxn38916): UDP-galactose + H+ + 1-(9Z-octadecenoyl)-2-(7Z-hexadecenoyl)-3-O-beta-D-galactosyl-sn-glycerol, <=> UDP + 1-18:1-2-16:0-digalactosyldiacylglycerol. EC 2.4.1.241; dG'0 -4.5 +/- 0.6 kcal/mol (eQuilibrator); not balanced as written (CI:-2)
Digalactosyldiacylglycerol synthase (rxn38917): UDP-galactose + 1-(9Z-octadecenoyl)-2-(7Z-hexadecenoyl)-3-O-beta-D-galactosyl-sn-glycerol, <=> UDP + H+ + 1-18:2-2-16:0-digalactosyldiacylglycerol. EC 2.4.1.241; dG'0 -2.4 +/- 0.6 kcal/mol (eQuilibrator)
Digalactosyldiacylglycerol synthase (rxn38918): UDP-galactose + 1-(9Z-octadecenoyl)-2-(7Z-hexadecenoyl)-3-O-beta-D-galactosyl-sn-glycerol, <=> UDP + 3 H+ + 1-18:3-2-16:0-digalactosyldiacylglycerol. EC 2.4.1.241; not balanced as written (CI:2)
Digalactosyldiacylglycerol synthase (rxn38919): UDP-galactose + 1-(9Z-octadecenoyl)-2-(7Z-hexadecenoyl)-3-O-beta-D-galactosyl-sn-glycerol, <=> UDP + H+ + 1-16:0-2-18:2-digalactosyldiacylglycerol. EC 2.4.1.241; dG'0 -2.4 +/- 0.6 kcal/mol (eQuilibrator)
Digalactosyldiacylglycerol synthase (rxn38920): UDP-galactose + 1-(9Z-octadecenoyl)-2-(7Z-hexadecenoyl)-3-O-beta-D-galactosyl-sn-glycerol, <=> UDP + 3 H+ + 1-16:0-2-18:3-digalactosyldiacylglycerol. EC 2.4.1.241; not balanced as written (CI:2)
Digalactosyldiacylglycerol synthase (rxn38921): UDP + 1-18:1-2-16:0-digalactosyldiacylglycerol => UDP-galactose + 5 H+ + 1-(9Z,12Z-octadecadienoyl)-2-(7Z,10Z-hexadecadienoyl)-3-O-beta-D-galactosyl-sn-glycerol. EC 2.4.1.241; not balanced as written (CI:-6)
Digalactosyldiacylglycerol synthase (rxn38922): UDP-galactose + 3 H+ + 1-(9Z,12Z-octadecadienoyl)-2-(7Z,10Z-hexadecadienoyl)-3-O-beta-D-galactosyl-sn-glycerol <=> UDP + 1-18:2-2-16:0-digalactosyldiacylglycerol. EC 2.4.1.241; not balanced as written (CI:-4)
Digalactosyldiacylglycerol synthase (rxn38923): UDP-galactose + H+ + 1-(9Z,12Z-octadecadienoyl)-2-(7Z,10Z-hexadecadienoyl)-3-O-beta-D-galactosyl-sn-glycerol <=> UDP + 1-18:3-2-16:0-digalactosyldiacylglycerol. EC 2.4.1.241; dG'0 -4.5 +/- 0.6 kcal/mol (eQuilibrator); not balanced as written (CI:-2)
Digalactosyldiacylglycerol synthase (rxn38924): UDP-galactose + 3 H+ + 1-(9Z,12Z-octadecadienoyl)-2-(7Z,10Z-hexadecadienoyl)-3-O-beta-D-galactosyl-sn-glycerol <=> UDP + 1-16:0-2-18:2-digalactosyldiacylglycerol. EC 2.4.1.241; not balanced as written (CI:-4)
Digalactosyldiacylglycerol synthase (rxn38925): UDP-galactose + H+ + 1-(9Z,12Z-octadecadienoyl)-2-(7Z,10Z-hexadecadienoyl)-3-O-beta-D-galactosyl-sn-glycerol <=> UDP + 1-16:0-2-18:3-digalactosyldiacylglycerol. EC 2.4.1.241; dG'0 -4.5 +/- 0.6 kcal/mol (eQuilibrator); not balanced as written (CI:-2)